(5Z,8Z,11Z,14Z,17Z)-eicosapentaenoate + AH2 + O2 = (11R)-hydroxy-(5Z,8Z,12E,14Z,17Z)-eicosapentaenoate + A + H2O
Rhea reaction RHEA:50848

Left side:
- (5Z,8Z,11Z,14Z,17Z)-eicosapentaenoate [all-cis-5,8,11,14,17-icosapentaenoate]: CHEBI:58562; formula C20H29O2, charge -1; SMILES CC/C=C\C/C=C\C/C=C\C/C=C\C/C=C\CCCC(=O)[O-]
- AH2 [hydrogen donor]: CHEBI:17499; formula H2R, charge 0; SMILES [H]*[H]
- O2 [dioxygen]: CHEBI:15379; formula O2, charge 0; SMILES O=O
Right side:
- (11R)-hydroxy-(5Z,8Z,12E,14Z,17Z)-eicosapentaenoate [11(R)-HEPE(1−)]: CHEBI:90820; formula C20H29O3, charge -1; SMILES CC/C=C\C/C=C\C=C\[C@H](O)C/C=C\C/C=C\CCCC(=O)[O-]
- A [hydrogen acceptor]: CHEBI:13193; formula R, charge 0; SMILES *
- H2O [water]: CHEBI:15377; formula H2O, charge 0; SMILES O
Reaction SMILES (left to right): CC/C=C\C/C=C\C/C=C\C/C=C\C/C=C\CCCC(=O)[O-].[H]*[H].O=O>>CC/C=C\C/C=C\C=C\[C@H](O)C/C=C\C/C=C\CCCC(=O)[O-].*.[H]O[H]
Status: approved, chemically balanced.

Enzymes curated in Swiss-Prot (9 proteins, 9 organisms):
- Homo sapiens (Human): PTGS2, Prostaglandin G/H synthase 2 (P35354; physiological direction left-to-right; experimental; PMID:11034610, PMID:11192938)
- Bos taurus (Bovine): PTGS2, Prostaglandin G/H synthase 2 (O62698; physiological direction left-to-right; by similarity)
- Cavia porcellus (Guinea pig): PTGS2, Prostaglandin G/H synthase 2 (P70682; physiological direction left-to-right; by similarity)
- Equus caballus (Horse): PTGS2, Prostaglandin G/H synthase 2 (O19183; physiological direction left-to-right; by similarity)
- Mus musculus (Mouse): Ptgs2, Prostaglandin G/H synthase 2 (Q05769; physiological direction left-to-right; by similarity)
- Neogale vison (American mink) (Mustela vison): PTGS2, Prostaglandin G/H synthase 2 (O62725; physiological direction left-to-right; by similarity)
- Oryctolagus cuniculus (Rabbit): PTGS2, Prostaglandin G/H synthase 2 (O02768; physiological direction left-to-right; by similarity)
- Ovis aries (Sheep): PTGS2, Prostaglandin G/H synthase 2 (P79208; physiological direction left-to-right; by similarity)
- Rattus norvegicus (Rat): Ptgs2, Prostaglandin G/H synthase 2 (P35355; physiological direction left-to-right; by similarity)

Literature: PMID:11192938, PMID:11034610
